Possible Homo sapiens genes, matched automatically to the figure's text: JAK2, STAT1, CDK6, EOMES

Caption: The miR-29 family is involved in multiple cellular processes. UV-radiation triggers the recruitment of macrophages to the skin, which secrete cytokines like interferon gamma (IFN-γ). By binding to its receptors, IFN-γ signals through the Jak/STAT pathway triggering subsequent activation of STAT1, which then binds to GAS-elements in the promoter region of target genes and initiates their transcription. IFN-γ-induced, STAT1-dependent up-regulation of miR-29 causes a down-regulation of CDK6, a novel miR-29 target gene in melanoma, which plays a crucial role in cell cycle G1/S-transition and thus growth control of cancer cells. The cell cycle inhibitor p16INK4A is often deleted in melanoma and its function (inhibition of CDK6) might be compensated by miR-29a/b. IFN-γ-activating transcription factors T-bet and Eomes and IFN-γ itself are also targeted by miR-29.
Paper: Interferon-γ-induced activation of Signal Transducer and Activator of Transcription 1 (STAT1) up-regulates the tumor suppressing microRNA-29 family in melanoma cells. Martina J Schmitt, et al. Cell Commun Signal. 2012;10:41-41. PMC3541122, F6
Pathway figure: MiR-29 family is involved in multiple cellular processes
